FCHO2: pathway-derived functional interactions
Reactome functional interaction network. Organism: Homo sapiens.

- FCHO2 is acted on by [activation] ARF6, ARFGAP1.
- FCHO2 is functionally linked, without direction, to [same complex, shared input] AAK1, ADRB2, AGFG1, AP2A1, AP2A2, AP2B1, AP2M1, AP2S1, APOB, AREG, ARRB1, ARRB2, AVP, AVPR2, BTC, CBL, CD3D, CD3G, CD4, CFTR, CHRM2, CLTA, CLTB, CLTC, CLTCL1, DAB2, DVL2, EGF, EGFR, EPGN, EPS15L1, EREG, FZD4, GRB2, HBEGF, HGS, IGF2R, IL7R, ITSN1, KIAA0319, LDLR, LDLRAP1, LRP2, M6PR, NECAP1, PICALM, PIK3C2A, REPS1, REPS2, RPS27A, SCARB2, SGIP1, SH3GL2, SH3KBP1, SLC18A3, SLC2A8, STAM, STAM2, STON2, SYT1, SYT2, SYT9, TF, TFRC, TGFA, TGOLN2, UBA52, UBB, UBC, VAMP2, VAMP3, VAMP4, VAMP7, VAMP8, WNT5A.
- FCHO2 is functionally linked, without direction, to [shared input] AMPH, BIN1, FNBP1, FNBP1L, PACSIN2, SNX9, TRIP10.
- FCHO2 is inhibited by (-) [inhibition, same complex, shared input] EPN1, EPN2, EPS15.
- FCHO2 is inhibited by (-) [inhibition] UBQLN2.